RHEA:28835: citrate(out) + succinate(in) = citrate(in) + succinate(out)

Left side:
- citrate [citrate(3−)] (outside): CHEBI:16947; formula C6H5O7, charge -3; SMILES O=C([O-])CC(O)(CC(=O)[O-])C(=O)[O-]
- succinate [succinate(2−)] (inside): CHEBI:30031; formula C4H4O4, charge -2; SMILES O=C([O-])CCC(=O)[O-]
Right side:
- citrate [citrate(3−)] (inside): CHEBI:16947; formula C6H5O7, charge -3; SMILES O=C([O-])CC(O)(CC(=O)[O-])C(=O)[O-]
- succinate [succinate(2−)] (outside): CHEBI:30031; formula C4H4O4, charge -2; SMILES O=C([O-])CCC(=O)[O-]
Reaction SMILES (left to right): O=C([O-])CC(O)(CC(=O)[O-])C(=O)[O-].O=C([O-])CCC(=O)[O-]>>O=C([O-])CC(O)(CC(=O)[O-])C(=O)[O-].O=C([O-])CCC(=O)[O-]
Status: approved, transport across a membrane, chemically balanced.
Gene Ontology function: GO:0015515 citrate:succinate antiporter activity
Cross-references: EcoCyc TRANS-RXN0-201; MetaCyc TRANS-RXN0-201

Enzymes curated in Swiss-Prot (6 proteins, 5 organisms):
- Bos taurus (Bovine): SLC25A1, Tricarboxylate transport protein, mitochondrial (P79110; experimental; PMID:2549027)
- Homo sapiens (Human): SLC25A1, Tricarboxylate transport protein, mitochondrial (P53007; experimental; PMID:29031613)
- Danio rerio (Zebrafish) (Brachydanio rerio): slc25a1b, Tricarboxylate transport protein B, mitochondrial (F1R4U0; by similarity); slc25a1a, Tricarboxylate transport protein A, mitochondrial (Q6PGY3; by similarity)
- Mus musculus (Mouse): Slc25a1, Tricarboxylate transport protein, mitochondrial (Q8JZU2; by similarity)
- Rattus norvegicus (Rat): Slc25a1, Tricarboxylate transport protein, mitochondrial (P32089; by similarity)

Literature: PMID:29031613, PMID:9696764
